EC 1.14.13.20: 2,4-dichlorophenol 6-monooxygenase (BRENDA)
Synonyms: 2,4-dichlorophenol hydroxylase, 2,4-dichlorophenol monooxygenase, chlorophenol hydroxylase, oxygenase, 2,4-dichlorophenol 6-mono, oxygenase, 2,4-dichlorophenol mono-, TfdB-JLU
KEGG pathways: Chlorocyclohexane and chlorobenzene degradation; Microbial metabolism in diverse environments
MetaCyc pathways: 2,4-dichlorophenoxyacetate degradation; 4-chloro-2-methylphenoxyacetate degradation; chlorinated phenols degradation

Beadle, C.A.; Smith, A.R.W. The purification and properties of 2,4-dichlorophenol hydroxylase from a strain of Acinetobacter species (1982), Eur. J. Biochem., 123, 323-332.
Organisms: Acinetobacter sp.
Natural substrates and products: 2,4-dichlorophenol + NADPH + O2 -> 3,5-dichlorocatechol + NADP+ + H2O
Substrates and products: 2-chlorophenol + NADPH + O2 -> ? (incompletely metabolized); 2-cresol + NADPH + O2 -> ? (incompletely metabolized); 4-bromophenol + NADPH + O2 -> ? (incompletely metabolized); 4-chloro-2-methylphenol + NADPH + O2 -> ?; 4-chlorophenol + NADPH + O2 -> ?; pseudosubstrates evoke oxidation of NAD(P)H and oxygen consumption without themselves undergoing hydroxylation, the product is hydrogen peroxide: 2,5-dichlorophenol, 2,6-dichlorophenol, 3,4-dichlorophenol, 2, 4,5-trichlorophenol
Cofactors: FAD (flavoprotein); FAD (FAD cannot be replaced by riboflavin or FMN); FAD (1 mol of enzyme contains: 1.9 mol FAD); NADH (5% of the activity with NADPH); NADPH
Inhibitors (-): 2,4-Dichlorophenol (above 1 mM); AgNO3; CuSO4; diethyldithiocarbamate; dithiothreitol (slight); FeCl3; FeSO4; Hg2+ (HgCl2); KCN; p-chloromercuribenzoate
KM: 0.004 mM for 2,4-Dichlorophenol (cosubstrate NADPH); 0.057 mM for O2; 0.083 mM for NADPH
kcat: 6.83 s-1 for 2,4-Dichlorophenol
Specific activity: 1.46 µmol/min/mg
Subunits: tetramer (alpha4, 4 * 63000, SDS-PAGE)
Molecular weight: 63000 Da (alpha4, 4 * 63000, SDS-PAGE); 240000 Da (gel filtration)
pH optimum: 7.6
Temperature optimum: 29 °C
Stability: 2,4-dichlorophenol, 0.1 mM, stabilizes during purification; dithiothreitol, 1 mM, stabilizes during purification; EDTA, 0.1 mM, stabilizes during purification; FAD, 0.01 mM, stabilizes during purification
Storage: -20°C, 3 months stable

Liu, T.; Chapman, P.J. Purification and properties of a plasmid-encoded 2,4-dichlorophenol hydroxylase (1984), FEBS Lett., 173, 314-318.
Organisms: Cupriavidus necator, Cupriavidus necator JMP 134-1
Protein: basonym Alcaligenes eutrophus; JMP134 [Cupriavidus necator]; JMP134 [Cupriavidus necator JMP 134-1]
Natural substrates and products: 2,4-dichlorophenol + NADPH + O2 -> 3,5-dichlorocatechol + NADP+ + H2O [Cupriavidus necator, Cupriavidus necator JMP 134-1]
Substrates and products: 2,4,5-trichlorophenol + NADPH + O2 -> ? [Cupriavidus necator, Cupriavidus necator JMP 134-1]; 2,4-dibromophenol + NADPH + O2 -> ? [Cupriavidus necator, Cupriavidus necator JMP 134-1]; 2,4-dichlorophenol + NADH + H+ + O2 <=> 3,5-dichlorocatechol + NAD+ + H2O [Cupriavidus necator]; 2-chloro-4-nitrophenol + NADPH + O2 -> ? [Cupriavidus necator]; 2-chlorophenol + NADPH + O2 -> ? (incompletely metabolized) [Cupriavidus necator, Cupriavidus necator JMP 134-1]; 4-chloro-2-methylphenol + NADPH + O2 -> ? [Cupriavidus necator, Cupriavidus necator JMP 134-1]; 4-chloro-2-nitrophenol + NADPH + O2 -> ? [Cupriavidus necator]; 4-chlorophenol + NADPH + O2 -> ? [Cupriavidus necator]
Cofactors: FAD (flavoprotein) [Cupriavidus necator]; FAD (1 mol of enzyme contains: 3.5 mol FAD) [Cupriavidus necator]; NADH (50% of the activity with NADPH) [Cupriavidus necator]; NADPH [Cupriavidus necator]
Inhibitors (-): 2,4-Dichlorophenol (above 1 mM) [Cupriavidus necator]; AgNO3 [Cupriavidus necator]; CuSO4 [Cupriavidus necator]; diethyldithiocarbamate [Cupriavidus necator]; Dithionitrobenzoate [Cupriavidus necator]; dithiothreitol (slight) [Cupriavidus necator]; FeSO4 [Cupriavidus necator]; Hg2+ (HgCl2) [Cupriavidus necator]; KCl (high salt concentration inhibits, 0.05 M: 40%, 0.1 M: 50%, 0.2 M: 70%) [Cupriavidus necator]; KCN (no effect) [Cupriavidus necator]; o-phenanthroline [Cupriavidus necator]
KM: 0.002 mM for 2,4-Dichlorophenol (cosubstrate NADPH) [Cupriavidus necator]; 0.004 mM for 2,4-Dichlorophenol (cosubstrate NADH) [Cupriavidus necator]; 0.048 mM for NADPH (+ 2,4-dichlorophenol) [Cupriavidus necator]; 0.3 mM for NADH (+ 2,4-dichlorophenol) [Cupriavidus necator]
Specific activity: 1.48 µmol/min/mg [Cupriavidus necator]
Subunits: tetramer (alpha2beta2, 2 * 67000 + 2 * 45000, SDS-PAGE) [Cupriavidus necator]
Molecular weight: 45000 Da (alpha2beta2, 2 * 67000 + 2 * 45000, SDS-PAGE) [Cupriavidus necator]; 67000 Da (alpha2beta2, 2 * 67000 + 2 * 45000, SDS-PAGE) [Cupriavidus necator]; 224000 Da (ultracentrifugation) [Cupriavidus necator]
pH optimum: 7.3-8 (phosphate buffer) [Cupriavidus necator]; 8.1-8.5 (100 mM Tris-HCl buffer) [Cupriavidus necator]
Cloning: expression in Pseudomonas putida [Cupriavidus necator]
Purification: plasmid pJP4-encoded enzyme from Alcaligenes eutrophus JMP134 transferred to Pseudomonas putida 3CB5 and Alcaligenes eutrophus 335 [Cupriavidus necator]

Radjendirane, V.; Bhat, M.A.; Vaidyanathan, C.S. Affinity purification and characterization of 2,4-dichlorophenol hydroxylase from Pseudomonas cepacia [published erratum appears in Arch Biochem Biophys 1992 Jul;296(1):354] (1991), Arch. Biochem. Biophys., 288, 169-176.
Organisms: Burkholderia cepacia
Natural substrates and products: 2,4-dichlorophenol + NADPH + O2 -> 3,5-dichlorocatechol + NADP+ + H2O
Cofactors: FAD (flavoprotein); FAD (1 mol of enzyme contains: 4 mol FAD); FAD (requires exogenous addition of FAD); NADH (NADPH preferred to NADH); NADPH
Inhibitors (-): 2,4,5-Trichlorophenol; 2,4,6-Trichlorophenol; guanidine hydrochloride; Hg2+; p-chloromercuribenzoate; SDS; Urea; Zn2+
KM: 0.014 mM for 2,4-Dichlorophenol; 0.1 mM for NADPH
Specific activity: 1.9 µmol/min/mg
Subunits: tetramer (alpha4, 4 * 69000, SDS-PAGE)
Molecular weight: 69000 Da (alpha4, 4 * 69000, SDS-PAGE); 275000 Da (gel filtration and ultracentrifugation)
pH optimum: 8.5
Temperature optimum: 37 °C
Purification: single step affinity chromatography

Farhana, L.; Fulthorpe, R.R.; Harbour, C.; New, P.B. Monoclonal antibodies to 2,4-dichlorophenol hydroxylase as probes for the 2,4-D-degradative phenotype (1998), Can. J. Microbiol., 44, 920-928.
Organisms: Burkholderia cepacia, Burkholderia cepacia DBO131, Burkholderia mallei, Burkholderia mallei TFD6, Burkholderia sp., Burkholderia sp. RASC, Burkholderia sp. TFD2, Cupriavidus necator, Cupriavidus necator JMP 134-1, Cupriavidus necator TFD41, Pseudomonas putida, Pseudomonas putida PaW85, Rhodoferax fermentans, Rhodoferax fermentans B6-9, Rhodoferax fermentans TFD23, Rhodopseudomonas palustris, Rhodopseudomonas palustris M1, Sphingomonas paucimobilis, Sphingomonas paucimobilis 1443, Sphingomonas sp., Sphingomonas sp. B6-10, Sphingomonas sp. B6-5, Sphingomonas sp. EML146, Sphingomonas sp. TFD44, Variovorax paradoxus, Variovorax paradoxus 2811P
Protein: DBO131 [Burkholderia cepacia, Burkholderia cepacia DBO131]; TFD6 [Burkholderia mallei, Burkholderia mallei TFD6]; RASC; TFD2 [Burkholderia sp.]; RASC [Burkholderia sp. RASC]; TFD2 [Burkholderia sp. TFD2]; JMP134; TFD41 [Cupriavidus necator]; JMP134 [Cupriavidus necator JMP 134-1]; TFD41 [Cupriavidus necator TFD41]; PaW85 [Pseudomonas putida, Pseudomonas putida PaW85]; B6-9; TFD23 [Rhodoferax fermentans]; B6-9 [Rhodoferax fermentans B6-9]; TFD23 [Rhodoferax fermentans TFD23]; M1 [Rhodopseudomonas palustris, Rhodopseudomonas palustris M1]; 1443 [Sphingomonas paucimobilis, Sphingomonas paucimobilis 1443]; TFD44; EML146; B6-5; B6-10 [Sphingomonas sp.]; B6-10 [Sphingomonas sp. B6-10]; B6-5 [Sphingomonas sp. B6-5]; EML146 [Sphingomonas sp. EML146]; TFD44 [Sphingomonas sp. TFD44]; 2811P [Variovorax paradoxus, Variovorax paradoxus 2811P]
Natural substrates and products: 2,4-dichlorophenol + NADPH + O2 -> 3,5-dichlorocatechol + NADP+ + H2O [Rhodopseudomonas palustris, Pseudomonas putida, Cupriavidus necator, Sphingomonas paucimobilis, Burkholderia cepacia, Sphingomonas sp., Rhodoferax fermentans, Variovorax paradoxus, Burkholderia mallei, Burkholderia sp., Sphingomonas sp. B6-5, Rhodopseudomonas palustris M1, Burkholderia mallei TFD6, Burkholderia sp. RASC, Sphingomonas sp. EML146, Variovorax paradoxus 2811P, Rhodoferax fermentans B6-9, Pseudomonas putida PaW85, Burkholderia sp. TFD2, Sphingomonas sp. TFD44, Cupriavidus necator JMP 134-1, Rhodoferax fermentans TFD23, Burkholderia cepacia DBO131, Cupriavidus necator TFD41, Sphingomonas paucimobilis 1443, Sphingomonas sp. B6-10]

Farhana, L.; New, P.B. The 2,4-dichlorophenol hydroxylase of Alcaligenes eutrophus JMP134 is a homotetramer (1997), Can. J. Microbiol., 43, 202-205.
Organisms: Cupriavidus necator, Cupriavidus necator JMP 134-1
Natural substrates and products: 2,4-dichlorophenol + NADPH + O2 -> 3,5-dichlorocatechol + NADP+ + H2O [Cupriavidus necator, Cupriavidus necator JMP 134-1]
Substrates and products: 2,4-dichlorophenol + NADPH + O2 -> 3,5-dichlorocatechol + NADP+ + H2O [Cupriavidus necator, Cupriavidus necator JMP 134-1]
Subunits: tetramer alpha4, 4 * 66000, SDS-PAGE [Cupriavidus necator]
Molecular weight: 66000 alpha4, 4 * 66000, SDS-PAGE [Cupriavidus necator]; 245000 gel filtration [Cupriavidus necator]
Organism: basonym Alcaligenes eutrophus []; JMP134 []
Specific activity (µmol/min/mg): 1.14 [Cupriavidus necator]

Makdessi, K.; Lechner, U. Purification and characterization of 2,4-dichlorophenol hydroxylase isolated from a bacterium of the alpha-2 subgroup of the Proteobacteria (1997), FEMS Microbiol. Lett., 157, 95-101.
Organisms: Proteobacteria, Proteobacteria S1
Protein: S1 [Proteobacteria, Proteobacteria S1]
Natural substrates and products: 2,4-dichlorophenol + NADPH + O2 -> 3,5-dichlorocatechol + NADP+ + H2O [Proteobacteria, Proteobacteria S1]
Substrates and products: 2,3-dichlorophenol + NADPH + O2 -> ? [Proteobacteria, Proteobacteria S1]; 2,4,5-trichlorophenol + NADPH + O2 -> ? [Proteobacteria, Proteobacteria S1]; 2,4,6-trichlorophenol + NADPH + O2 -> ? [Proteobacteria]; 2,4-dibromophenol + NADPH + O2 -> ? [Proteobacteria, Proteobacteria S1]; 2,4-dichlorophenol + NADH + H+ + O2 <=> 3,5-dichlorocatechol + NAD+ + H2O [Proteobacteria]; 2,5-dichlorophenol + NADPH + O2 -> ? [Proteobacteria]; 2,6-dichlorophenol + NADPH + O2 -> ? [Proteobacteria]; 2-chlorophenol + NADPH + O2 -> ? [Proteobacteria]; 2-methylphenol + NADPH + O2 -> ? [Proteobacteria]; 3,4-dichlorophenol + NADPH + O2 -> ? [Proteobacteria]; 3,5-dichlorophenol + NADPH + O2 -> ? [Proteobacteria]; 3-chlorophenol + NADPH + O2 -> ? [Proteobacteria]; 4-bromophenol + NADPH + O2 -> ? [Proteobacteria]; 4-chloro-2-methylphenol + NADPH + O2 -> ? [Proteobacteria, Proteobacteria S1]; 4-chlorophenol + NADPH + O2 -> ? [Proteobacteria]
Cofactors: FAD (1 mol of enzyme contains: 4 mol FAD) [Proteobacteria]; NADH [Proteobacteria]; NADPH [Proteobacteria]
KM: 0.003 mM for 2,4-Dichlorophenol [Proteobacteria]; 0.024 mM for NADPH [Proteobacteria]; 0.042 mM for NADH [Proteobacteria]
Specific activity: 1.8 µmol/min/mg (without FAD) [Proteobacteria]; 2.4 µmol/min/mg [Proteobacteria]
Subunits: tetramer (alpha4, 4 * 64000, SDS-PAGE) [Proteobacteria]
Molecular weight: 64000 Da (alpha4, 4 * 64000, SDS-PAGE) [Proteobacteria]; 256000 Da (gel filtration, gradient PAGE) [Proteobacteria]

Ledger, T.; Pieper, D.H.; Gonzalez, B. Chlorophenol hydroxylases encoded by plasmid pJP4 differentially contribute to chlorophenoxyacetic acid degradation (2006), Appl. Environ. Microbiol., 72, 2783-2792.
Organisms: Cupriavidus necator, Paraburkholderia xenovorans
Protein: strains JMP222 and JMP134 containing the enzyme-encoding plasmid pJP4, genes tfdBI and tfdBII [Cupriavidus necator]; containing the enzyme-encoding plasmid pJP4, genes tfdBI and tfdBII [Paraburkholderia xenovorans]
Natural substrates and products: 2,4-dichlorophenol + NADPH + O2 -> 3,5-dichlorocatechol + NADP+ + H2O [Cupriavidus necator, Paraburkholderia xenovorans]; 4-chloro-2-methylphenol + NADPH + O2 -> ? [Cupriavidus necator, Paraburkholderia xenovorans]; 4-chlorophenol + NADPH + O2 -> 5-chlorocatechol + NADP+ + H2O [Cupriavidus necator, Paraburkholderia xenovorans]; the enzyme catabolizes 2,4-dichlorophenoxyacetate and 4-chloro-2-methylphenoxyacetate, using tfd functions carried on plasmid pJP4, tfdA cleaves the ether bonds of these herbicides to produce 2,4-dichlorophenol and 4-chloro-2-methylphenol, respectively, these intermediates can be degraded by two chlorophenol hydroxylases encoded by the tfdBI and tfdBII genes to produce the respective chlorocatechols, degradation pathway, a balance between chlorophenol-producing and chlorophenol-consuming reactions is necessary for growth on these compounds, overview [Cupriavidus necator, Paraburkholderia xenovorans]
Cofactors: NADPH [Cupriavidus necator, Paraburkholderia xenovorans]
KM: kinetics [Cupriavidus necator]
Specific activity: in vivo degradation activities, overview [Cupriavidus necator]
Variants: construction of tfdBI and tfdBII inactivation mutants on pJP4 plasmid, constructed in Escherichia coli strain BW25113 by allelic replacement of each of the genes tfdBI or tfdBII with a kanamycin resistance cassette, tfdBI and tfdBII are required for growth on 2,4-dichlorophenoxyacetate and 4-chloro-2-methylphenoxyacetate, with tfdBI contributing to a higher extent than tfdBII, phenotype, overview, accumulation of chlorophenol inhibits chlorophenoxyacetate degradation, and inactivation of the tfdB genes enhances the toxic effect of 2,4-dichlorophenoxyacetate on Cupriavidus necator cells [Cupriavidus necator]; overexpression of tdfA inhibits chlorophenoxyacetate degradation in Burkholderia xenovorans/pJP4 cells [Paraburkholderia xenovorans]
pH optimum: 7.6 (assay at) [Cupriavidus necator, Paraburkholderia xenovorans]
Temperature optimum: 30 °C (assay at) [Cupriavidus necator, Paraburkholderia xenovorans]
Names used: chlorophenol hydroxylase [Cupriavidus necator, Paraburkholderia xenovorans]

Huong, N.L.; Itoh, K.; Miyamoto, M.; Suyama, K.; Yamamoto, H. Chlorophenol hydroxylase activity encoded by TfdB from 2,4-dichlorophenoxyacetic acid (2,4-D)-degrading Bradyrhizobium sp. strain RD5-C2 (2007), Biosci. Biotechnol. Biochem., 71, 1691-1696.
Organisms: Bradyrhizobium sp., Bradyrhizobium sp. RD5-C2
Protein: A5LGH2 (gene tfdBa) [Bradyrhizobium sp., Bradyrhizobium sp. RD5-C2]
Natural substrates and products: 2,4-dichlorophenol + NADPH + H+ + O2 -> 3,5-dichlorocatechol + NADP+ + H2O (best substrate) [Bradyrhizobium sp., Bradyrhizobium sp. RD5-C2]
Substrates and products: 2,3-dichlorophenol + NADPH + H+ + O2 -> ? + NADP+ + H2O (26% activity compared to 2,4-dichlorophenol as substrate) [Bradyrhizobium sp., Bradyrhizobium sp. RD5-C2]; 3,4-dichlorophenol + NADPH + H+ + O2 -> ? + NADP+ + H2O (30% activity compared to 2,4-dichlorophenol as substrate) [Bradyrhizobium sp., Bradyrhizobium sp. RD5-C2]; 4-chlorophenol + NADPH + H+ + O2 -> ? + NADP+ + H2O (68% activity compared to 2,4-dichlorophenol as substrate) [Bradyrhizobium sp., Bradyrhizobium sp. RD5-C2]; the enzyme shows a narrow substrate specificity with chlorophenols, 3,5-dichlorophenol is a poor substrate, overview [Bradyrhizobium sp., Bradyrhizobium sp. RD5-C2]
Cofactors: NADPH [Bradyrhizobium sp.]
pH optimum: 7.6 (assay at) [Bradyrhizobium sp.]
Temperature optimum: 25 °C (assay at) [Bradyrhizobium sp.]
Cloning: gene tfdBa, DNA and amino acid sequence determination and analysis, phylogenetic analysis and tree, expression in Escherichia coli strain BL21, subcloning in Escherichia coli strains JM109 amd T7 Blue [Bradyrhizobium sp.]

Lu, Y.; Yu, Y.; Zhou, R.; Sun, W.; Dai, C.; Wan, P.; Zhang, L.; Hao, D.; Ren, H. Cloning and characterisation of a novel 2,4-dichlorophenol hydroxylase from a metagenomic library derived from polychlorinated biphenyl-contaminated soil (2011), Biotechnol. Lett., 33, 1159-1167.
Organisms: Soil bacterium
Protein: metagenome constructed from polychlorinated biphenyl-contaminated soil
Substrates and products: 2,3-dichlorophenol + NADPH + O2 -> 3,4-dichlorocatechol + NADP+ + H2O (113% of the activity with 2,4-dichlorophenol); 2,4-dichlorophenol + NADPH + H+ + O2 -> 3,5-dichlorocatechol + NADP+ + H2O; 2,5-dichlorophenol + NADPH + O2 -> 3,6-dichlorocatechol + NADP+ + H2O (103% of the activity with 2,4-dichlorophenol); 2,5-dichlorophenol + NADPH + O2 -> ? + NADP+ + H2O (178% of the activity with 2,4-dichlorophenol); 2-bromo-4-chlorophenol + NADPH + O2 -> 3-bromo-5-chlorocatechol + NADP+ + H2O (82% of the activity with 2,4-dichlorophenol); 2-chlorophenol + NADPH + O2 -> 3-chlorocatechol + NADP+ + H2O (129% of the activity with 2,4-dichlorophenol); 3-chlorophenol + NADPH + O2 -> 4-chlorocatechol + NADP+ + H2O (230% of the activity with 2,4-dichlorophenol); 4-bromo-2-chlorophenol + NADPH + O2 -> 5-bromo-3-chlorocatechol + NADP+ + H2O (86% of the activity with 2,4-dichlorophenol); 4-chloro-2-methylphenol + NADPH + O2 -> 5-chloro-3-methylcatechol + NADP+ + H2O (95% of the activity with 2,4-dichlorophenol)
Metals and ions: Ca2+ (0.1 mM, 130% of initial activity); Co2+ (0.1 mM, 110% of initial activity); Mn2+ (0.1 mM, 121% of initial activity)
Inhibitors (-): Cu2+ (0.1 mM, complete loss of activity); Hg2+ (0.1 mM, complete loss of activity); Zn2+ (0.1 mM, complete loss of activity)
KM: 0.005 mM for 2,4-Dichlorophenol (pH 7.5, 25°C); 0.006 mM for NADPH (pH 7.5, 25°C)
pH optimum: 7.5
Temperature optimum: 25 °C
Cloning: expression in Escherichia coli
Names used: TfdB-JLU

Xia, Z.Y.; Zhang, L.; Zhao, Y.; Yan, X.; Li, S.P.; Gu, T.; Jiang, J.D. Biodegradation of the Herbicide 2,4-Dichlorophenoxyacetic Acid by a New Isolated Strain of Achromobacter sp. LZ35 (2017), Curr. Microbiol., 74, 193-202 .
Organisms: Achromobacter sp. LZ35
Function: metabolism (the enzyme is involved in degradation of the herbicide 2,4-dichlorophenoxyacetic acid)
Names used: 2,4-dichlorophenol hydroxylase; tfdB

Chris Felshia, S.; AshwinKarthick, N.; Thilagam, R.; Gnanamani, A. Elucidation of 2,4-dichlorophenol degradation by Bacillus licheniformis strain SL10 (2020), Environ. Technol., 41, 366-377 .
Organisms: Bacillus licheniformis, Bacillus licheniformis MTCC 25059, Bacillus licheniformis SL10
Natural substrates and products: 2,4-dichlorophenol + NADPH + H+ + O2 -> 3,5-dichlorocatechol + NADP+ + H2O [Bacillus licheniformis, Bacillus licheniformis MTCC 25059, Bacillus licheniformis SL10]
Cofactors: FAD [Bacillus licheniformis]; NADPH [Bacillus licheniformis]
Function: metabolism (the enzyme is involved in the catabolism of 2,4-dichlorophenol, pathways, overview) [Bacillus licheniformis]; physiological function (degradation of 2,4-dichlorophenol (2,4-DCP) by phenol adapted bacterium Bacillus licheniformis strain SL10 (MTCC 25059) at a relatively fast rate. The organism exhibits tolerance to 150 ppm of 2,4-DCP and shows a linear relationship between the growth and substrate concentration, the inhibitory concentration is 55.74 mg/l, kinetics, overview. The degradation efficiency of the organism is 74% under optimum conditions but increases to 97% when the growth medium contains nil sodium chloride. The organism follows a meta-cleavage pathway while degrading 2,4-DCP) [Bacillus licheniformis]
Application: environmental protection (2,4-dichlorophenoxy acetic acid (2,4-D) is of particular concern, as this synthetic auxin has been the most utilized herbicide in the past 50 years. It is prevalent in agricultural fields and has been widely applied in cereal crops to control broadleaved weeds. It inhibits the growth of leaf weeds by accumulating in the plant root. 2,4-D accumulated crops, on consumption, result in gastrointestinal haemorrhage, direct myocardial toxicity, CNS depression, renal failure, and other disorders. The bacterium Bacillus licheniformis strain SL10 finds potential application in the remediation of 2,4-dichlorophenol) [Bacillus licheniformis]
Names used: phenol hydroxylase [Bacillus licheniformis]

Zhang, H.; Yu, T.; Li, J.; Wang, Y.R.; Wang, G.L.; Li, F.; Liu, Y.; Xiong, M.H.; Ma, Y.Q. Two dcm gene clusters essential for the degradation of diclofop-methyl in a microbial consortium of Rhodococcus sp. JT-3 and Brevundimonas sp. JT-9 (2018), J. Agric. Food Chem., 66, 12217-12226 .
Organisms: Brevundimonas sp. JT-9, Rhodococcus sp. JT-3
Natural substrates and products: 2,4-dichlorophenol + NADPH + H+ + O2 -> 3,5-dichlorocatechol + NADP+ + H2O [Rhodococcus sp. JT-3, Brevundimonas sp. JT-9]
Cofactors: NADPH [Rhodococcus sp. JT-3, Brevundimonas sp. JT-9]
Function: metabolism (two dcm gene clusters essential for the degradation of diclofop-methyl in a microbial consortium of Rhodococcus sp. JT-3 and Brevundimonas sp. JT-9) [Rhodococcus sp. JT-3, Brevundimonas sp. JT-9]; physiological function (the consortium L1 of Rhodococcus sp. JT-3 and Brevundimonas sp. JT-9 is able to degrade diclofop-methyl (DCM) through a synergistic metabolism, molecular mechanism of DCM degradation, overview. DCM is initially transformed by strain JT-3 to diclofop acid and then by strain JT-9 to 2-(4-hydroxyphenoxy) propionic acid as well as 2,4-dichlorophenol (DCP). DCP is the first intermediate during the degradation of herbicide 2,4-dichlorophenoxyacetic acid (2,4-D), wherein 2,4-D is converted into 3,5-dichlorocatechol by the 2,4-dichlorophenol hydroxylase) [Rhodococcus sp. JT-3, Brevundimonas sp. JT-9]
Cloning: dcm gene clusters, dcmAE and dcmB1B2CD, are successfully cloned from Rhodococcus sp. strain JT-3 [Rhodococcus sp. JT-3]
Names used: DCM [Rhodococcus sp. JT-3, Brevundimonas sp. JT-9]

Fang, X.; Zhang, C.; Qian, X.; Yu, D. Self-assembled 2,4-dichlorophenol hydroxylase-inorganic hybrid nanoflowers with enhanced activity and stability (2018), RSC Adv., 8, 20976-20981 .
Organisms: uncultured bacterium
Protein: from soil
Natural substrates and products: 2,4-dichlorophenol + NADPH + H+ + O2 -> 3,5-dichlorocatechol + NADP+ + H2O
Cofactors: FAD; NADPH
Function: synthesis of hybrid nanoflowers (hNFs) formed from cold-adapted 2,4-dichlorophenol hydroxylase (tfdBJLU) and Cu3(PO4)2 x 3H2O. Analysis of the influence of experimental factors, such as the pH of the solution mixture and the enzyme and Cu2+ concentrations, on the activity of the prepared tfdB-JLU-hNFs. 200 mM is the optimal Cu2+ concentration to get tfdB-JLU-hNFs with highest activity recovery, method optimization, overview. The tfdB-JLU-hNFs exhibit excellent durability with 58.34% residual activity after six successive cycles, and up to 90.58% residual activity after 20 days of storage. This multistage and hierarchical flower-like structure can effectively increase enzyme activity and stability with respect to those of the free enzyme. The satisfactory removal rate of 2,4-dichlorophenol catalyzed by tfdB-JLU-hNFs suggests that this immobilized enzyme exhibits great potential for application in bioremediation
Variants: synthesis of hybrid nanoflowers (hNFs) formed from cold-adapted 2,4-dichlorophenol hydroxylase (tfdBJLU) and Cu3(PO4)2 x 3H2O. Analysis of the influence of experimental factors, such as the pH of the solution mixture and the enzyme and Cu2+ concentrations, on the activity of the prepared tfdB-JLU-hNFs. 200 mM is the optimal Cu2+ concentration to get tfdB-JLU-hNFs with highest activity recovery, method optimization, overview. The tfdB-JLU-hNFs exhibit excellent durability with 58.34% residual activity after six successive cycles, and up to 90.58% residual activity after 20 days of storage. Comparison of storage stability of tfdB-JLU-hNFs and free tfdB-JLU at 1 mg/ml. This multistage and hierarchical flower-like structure can effectively increase enzyme activity and stability with respect to those of the free enzyme. The satisfactory removal rate of 2,4-dichlorophenol catalyzed by tfdB-JLU-hNFs suggests that this immobilized enzyme exhibits great potential for application in bioremediation
pH optimum: 7.5 (assay at)
Temperature optimum: 25 °C (assay at)
Cloning: recombinant expression of His-tagged wild-type and mutant enzymes in Escherichia coli strain DH5alpha
Purification: recombinant His-tagged wild-type and mutant enzymes from Escherichia coli strain DH5alpha by nickel affinity chromatography and ultrafiltration
Application: degradation (immobilized enzyme exhibits great potential for application in bioremediation); environmental protection (immobilized enzyme exhibits great potential for application in bioremediation)
Names used: 2,4-DCP hydroxylase; 2,4-dichlorophenol hydroxylase; TfdB-JLU

Wang, Y.; Zhang, C.; An, S.; Fang, X.; Yu, D. Engineering substrate promiscuity in 2,4-dichlorophenol hydroxylase by in silico design (2018), RSC Adv., 8, 21184-21190 .
Organisms: uncultured bacterium
Protein: from soil
Natural substrates and products: 2,4-dichlorophenol + NADPH + H+ + O2 -> 3,5-dichlorocatechol + NADP+ + H2O
Substrates and products: 2,3-dichlorophenol + NADPH + H+ + O2 -> ? + NADP+ + H2O; 2,4,5-trichlorophenol + NADPH + H+ + O2 -> ? + NADP+ + H2O (low activity); 2,5-dichlorophenol + NADPH + H+ + O2 -> ? + NADP+ + H2O; 2,6-dichlorophenol + NADPH + H+ + O2 -> ? + NADP+ + H2O; 3,4-dichlorophenol + NADPH + H+ + O2 -> ? + NADP+ + H2O (low activity); 3,5-dichlorophenol + NADPH + H+ + O2 -> ? + NADP+ + H2O (low activity); 3-chlorophenol + NADPH + H+ + O2 -> ? + NADP+ + H2O (best substrate); 4-chlorophenol + NADPH + H+ + O2 -> ? + NADP+ + H2O; the 2,4-DCP hydroxylase (TfdB-JLU) exhibits broad substrate specificity for chlorophenols (CPs) and their homologues. Substrate specificity of wild-type and mutant P316Q enzymes, overview
Cofactors: FAD; NADPH
Function: malfunction (analysis of substrate binding by the mutant P316Q and the wild-type enzyme, docking study, overview); molecular docking experiments of the enzyme TfdB-JLU's homology model with its natural substrate 2,4-dichlorophenol (with template PDB ID 5brt) reveals that the phenyl rings of 2,4-DCP form strong interactions with residues His47, Ile48, Trp222, Pro316, and Phe424. These residues are found to be important for substrate binding in the active site; physiological function (2,4-dichlorophenol hydroxylase (2,4-DCP hydroxylase) is a key enzyme in the degradation of 2,4-dichlorophenoxyacetic acid through the hydroxylation step in many bacteria)
Variants: F424A (site-directed mutagenesis, analysis of substrate binding by the mutant and docking study in comparison to the wild-type enzyme); H47A (site-directed mutagenesis, analysis of substrate binding by the mutant and docking study in comparison to the wild-type enzyme); I48A (site-directed mutagenesis, analysis of substrate binding by the mutant and docking study in comparison to the wild-type enzyme); enzyme TfdB-JLU is engineered by rational design to further broaden its substrate scope towards chlorophenols (CPs). Dissection of the architectures of enzymes from oxidoreductase families to discover their underlying structural sources of substrate promiscuity, and homology modeling of TfdB-JLU. Docking experiments of this homology model with its natural substrate 2,4-dichlorophenol reveals that the phenyl rings of 2,4-DCP form strong interactions with residues His47, Ile48, Trp222, Pro316, and Phe424. These residues are found to be important for substrate binding in the active site. Site-directed mutagenesis strategy is applied for redesigning substrate promiscuity in enzyme TfdB-JLU. P316 is the key residue for enzyme functional engineering; P316A (site-directed mutagenesis, analysis of substrate binding by the mutant and docking study in comparison to the wild-type enzyme); P316Q (site-directed mutagenesis, the TfdB-JLU variant shows a significant enhancement of activity (up to 3.4fold) toward 10 CP congeners compared to wild-type TfdB-JLU. The active improvements of TfdB-JLU-P316Q toward CP congeners show significant difference, especially for active improvements of positional congeners such as 3-CP (1.1fold) compared to 4-CP (3.0fold), as well as 2,3-DCP (1.2fold) compared to 2,5-DCP (3.4fold). Structural analysis results indicate that the improvement in substrate promiscuity of the variant enzyme compared to the wild-type enzyme is possibly due to the increase of non-bonding interaction); W222A (site-directed mutagenesis, analysis of substrate binding by the mutant and docking study in comparison to the wild-type enzyme)
pH optimum: 7.5 (assay at)
Temperature optimum: 25 °C (assay at)
Cloning: recombinant expression of His-tagged wild-type and mutant enzymes in Escherichia coli strain DH5alpha
Purification: recombinant His-tagged wild-type and mutant enzymes from Escherichia coli strain DH5alpha by nickel affinity chromatography and ultrafiltration
Names used: 2,4-DCP hydroxylase; 2,4-dichlorophenol hydroxylase; TfdB-JLU